Pathway figure: Apoptosis by hypothermia
Paper: Oxidative Stress and Antioxidant Activity in Hypothermia and Rewarming: Can RONS Modulate the Beneficial Effects of Therapeutic Hypothermia?. Norma Alva, et al. Oxid Med Cell Longev. 2013;2013:957054. PMC3865646, F2
Candidate Homo sapiens genes, from OCR of the figure and alias matching: CASP8, CASP3, CASP9

Caption: Modulation of apoptosis by hypothermia. After a serious insult the cell can trigger apoptosis, a highly regulated cell death mechanism. Intrinsic Pathway. Hypothermia increases ATP stores and slows ion channels then maintaining the integrity of the membranes. Hypothermia applied together or immediately after injury decreases the production of ROS. These events limit the rupture of the outer mitochondrial membrane and the release of proapoptotic molecules like cytochrome c into the cytosol. The hypothermia-induced increase in nitric oxide also avoids cytochrome c release and it is even reported that early NO production can exert a negative feedback regulation of iNOS []. Moreover, iNOS transcription activated by NFκB was diminished after hypothermia []. Since catalase is absent in mitochondria, maintaining GSH redox cycle is critical to avoid H2O2 accumulation. There is abundant evidence that hypothermia keeps GSH pool. Extrinsic Pathway. It was found that hypothermia decreases the affinity of the death ligands-death receptors, with the consequent inhibition of the initiator caspases like caspase-8 or the NFκB-family molecules.
